NHEJ (Non Homologous End Joining)
Signalling relations curated in SPIKE. Organism: Homo sapiens.
A repair pathway got DSB

Upstream: DSB activates (+) NHEJ [Karlsson 2007, PMID 17963495]
Interacts with: G1 phase [PMID 17963495]; Cell cycle phases M,G1, S and G2 [PMID 16218827]; Ku heterodimer (Ku-70-ku-80) [PMID 17351632]